LexA regulon
Photobacterium profundum SS9, RegPrecise 3

Biological process: SOS response
Effector: DNA damage
Regulator family: LexA
Regulator locus tag: PBPRA0165
Regulog: LexA - Vibrionales
Regulator type: Transcription factor
Regulation mode: repressor
Size: 16 genes in 12 operons
Method: comparative genomics reconstruction; positions are relative to the first gene's start codon

Regulated operons:
- rmuC. Site: TGCTGGACATTTATCCAGTA at -68 (score 5.4). Genes: rmuC (PBPRA0115): DNA recombination protein RmuC.
- recN. Sites: TACTGTACGTAGATACAGTA at -64 (score 5.6); TACTGTATGAAAACACAGGT at -42 (score 5.4). Genes: recN (PBPRA0694): DNA repair protein RecN.
- xerD-dsbC-recJ. Site: TACTGTGTTTATATCCATGC at -78 (score 4.4). Genes: xerD (PBPRA0566): Site-specific recombinase XerD; dsbC (PBPRA0567): Thiol:disulfide interchange protein; recJ (PBPRA0568): Single-stranded-DNA-specific exonuclease RecJ (EC 3.1.-.-).
- umuD-umuC. Site: AACTGTGCATACATACAGTG at -4 (score 5.4). Genes: umuD (PBPRB0973): DNA polymerase V, subunit UmuD; umuC (PBPRB0972): DNA polymerase V, subunit UmuC.
- dinB. Site: TACTGTATATAAAAACAGTT at -64 (score 6.1). Genes: dinB (PBPRA0832): DNA polymerase IV (EC 2.7.7.7).
- recA. Site: CACTGTATGAATAGACAGTA at -64 (score 5.7). Genes: recA (PBPRA3068): Recombinase A.
- lexA. Sites: CACTGGATATACTCACAGTA at -85 (score 5.3); GACTGTATAAACAAACAGGG at -65 (score 5.3). Genes: lexA (PBPRA0165): SOS-response repressor and protease LexA (EC 3.4.21.88).
- ruvA-ruvB. Site: TGCTGGATATCCATCCAGCA at -65 (score 5). Genes: ruvA (PBPRA1116): Holliday junction DNA helicase RuvA; ruvB (PBPRA1117): Holliday junction DNA helicase RuvB.
- uvrA. Site: TACTGTATCTTTATACAGCA at -91 (score 5.4). Genes: uvrA (PBPRA3290): Excinuclease ABC subunit A.
- uvrD. Site: CATTGTATAAATAACCAGTA at -27 (score 5.4). Genes: uvrD (PBPRA3513): ATP-dependent DNA helicase II.
- yebG. Site: TACTGTATAAGCAGCCAGTA at -38 (score 5.5). Genes: yebG (PBPRA3003): SOS regulon DNA damage-inducible protein.
- topB. Site: AACTGTTGTTATATCCAGTA at -88 (score 5.2). Genes: topB (PBPRA2590): DNA topoisomerase III (EC 5.99.1.2).
